2-methoxypropanol
Homo sapiens, Comparative Toxicogenomics Database, MeSH C092159

2-methoxypropanol results in increased expression of mRNA:
- IL1B (PMID 23624065)
